Ntn1 (MGI:MGI:105088)
GO-CAM causal activity model. Organism: Mus musculus.

Annotated activities:
- Ntn1 acts causally upstream of or within inner ear morphogenesis [mutant phenotype: PMID 17616930]
- Ntn1 acts causally upstream of or within neuron migration (occurs in forebrain; results in movement of CNS neuron (sensu Vertebrata)) [mutant phenotype: PMID 14750959]
- Ntn1 acts causally upstream of or within axonogenesis (occurs in CNS neuron (sensu Vertebrata); occurs in thalamus) [direct assay: PMID 10908620]
- Ntn1 acts causally upstream of or within positive regulation of cell population proliferation [mutant phenotype: PMID 16481423]
- Ntn1 acts causally upstream of or within neuron migration (occurs in forebrain; results in movement of peptidergic neuron) [mutant phenotype: PMID 14750959]
- Ntn1 acts causally upstream of or within axon guidance [mutant phenotype: PMID 17898206]
- Ntn1 acts causally upstream of or within anterior/posterior axon guidance (occurs in telencephalon) [mutant phenotype: PMID 18479186]
- Ntn1 acts causally upstream of or within anterior/posterior axon guidance (occurs in dorsal thalamus) [mutant phenotype: PMID 18479186]
- Ntn1 acts causally upstream of or within positive regulation of axon extension [direct assay: PMID 10704383]
- Ntn1 acts causally upstream of or within regulation of cell migration [direct assay, mutant phenotype: PMID 10704383, PMID 16481423]
- Ntn1 acts causally upstream of or within axon guidance (occurs in spinal cord) [mutant phenotype: PMID 16481423]
- Ntn1 acts causally upstream of or within neuron migration (occurs in vomeronasal organ; results in movement of peptidergic neuron) [mutant phenotype: PMID 14750959]
- Ntn1 acts causally upstream of or within neuron migration (occurs in vomeronasal organ; results in movement of CNS neuron (sensu Vertebrata)) [mutant phenotype: PMID 14750959]
- Ntn1 acts causally upstream of or within cell-cell adhesion [genetic interaction: PMID 16439476]
- Ntn1 acts causally upstream of or within neuron migration (occurs in future spinal cord; results in movement of spinal accessory motor neuron) [mutant phenotype: PMID 16267219]
- Ntn1 acts causally upstream of or within mammary gland development (results in development of mammary gland) [genetic interaction: PMID 18425773]
- Ntn1 acts causally upstream of or within negative regulation of axon extension [direct assay: PMID 10704383]
- Ntn1 acts causally upstream of or within nuclear migration [direct assay: PMID 12051827]
- Ntn1 acts causally upstream of or within mammary gland duct morphogenesis [genetic interaction: PMID 16439476]
- Ntn1 has protein binding; input Unc5d [physical interaction: PMID 21673655]
Other statements:
- Ntn1 (located in basement membrane (part of head of caudate nucleus)) [direct assay: PMID 18757743]
- Ntn1 (located in cell periphery) [sequence orthology: PMID 16455951]
- Ntn1 (located in cytoplasm (part of mammary gland epithelium)) [direct assay: PMID 18425773]